Usp14: innate immunity interactions
Curated in InnateDB. Organism: Mus musculus.

Eed interacts with Usp14 (physical association). coimmunoprecipitation, stem cell, embryo, PMID 24457600; affinity chromatography technology, PMID 24457600
Nlrc5 interacts with Usp14 (physical association). anti bait coimmunoprecipitation, macrophage, peritoneal macrophage, PMID 26620909